Biomass and maintenance functions in an organism that the file does not name
Subsystem of Published model iMP429_fixed, a genome-scale metabolic model of an organism that the file does not name. It holds 1 reaction.
The model file names no subsystems; reactions are grouped by the subsystem or pathway that their identifiers have in BiGG, VMH, KEGG or MetaCyc, so a group may be only a fragment of its pathway.

1. ATP maintenance requirment, EC 3.6.1.15, 3.6.1.3, 3.6.1.5
   ATP(4-) + H2O -> ADP + proton + hydrogenphosphate  (cytosol)